MNXR195479: L-amino acid ligase (Gly-Met)

Reaction: glycyl-L-methionine (MNXM1370109) + H(+) (MNXM1) + ADP (MNXM40333) + phosphate (MNXM9) = glycine (MNXM29) + ATP (MNXM3) + L-methionine (MNXM738804)
Mass and charge balanced.
Compounds:
- glycyl-L-methionine (MNXM1370109; chebi:74393), C7H14N2O3S, charge 0, SMILES CSCC[C@H](NC(=O)C[NH3+])C(=O)[O-]
- H(+) (MNXM1; mnx:PROTON), H, charge 1, SMILES [H+]
- ADP (MNXM40333; chebi:456216), C10H12N5O10P2, charge -3, SMILES NC1=NC=NC2=C1N=CN2[C@@H]1O[C@H](COP(=O)([O-])OP(=O)([O-])[O-])[C@@H](O)[C@H]1O
- phosphate (MNXM9; chebi:43474), HO4P, charge -2, SMILES [H]OP(=O)([O-])[O-]
- glycine (MNXM29; chebi:57305), C2H5NO2, charge 0, SMILES [NH3+]CC(=O)[O-]
- ATP (MNXM3; chebi:30616), C10H12N5O13P3, charge -4, SMILES NC1=NC=NC2=C1N=CN2[C@@H]1O[C@H](COP(=O)([O-])OP(=O)([O-])OP(=O)([O-])[O-])[C@@H](O)[C@H]1O
- L-methionine (MNXM738804; chebi:57844), C5H11NO2S, charge 0, SMILES CSCC[C@H]([NH3+])C(=O)[O-]

The same reaction in each source database:
- ModelSEED rxn09907 (L-amino acid ligase (Gly-Met); LAAL19): ATP + Glycine + L-Methionine = ADP + Phosphate + H+ + Gly-Met
